# choriolysin L
KEGG ortholog K18542
Symbol: LCE
EC: 3.4.24.66

Functional classification
- KEGG Orthology (KO) > Brite Hierarchies > Protein families: metabolism > Peptidases and inhibitors
- Enzymes > 3. Hydrolases > 3.4  Acting on peptide bonds (peptidases) > 3.4.24  Metalloendopeptidases > 3.4.24.66  choriolysin L
- Peptidases and inhibitors > Metallo peptidases > Family M12: astacin/adamalysin family

References
- Yasumasu S et al. Isolation of cDNAs for LCE and HCE, two constituent proteases of the hatching enzyme of Oryzias latipes, and concurrent expression of their mRNAs during development. Dev Biol 153:250-8 (1992) PMID:1397682
